Text mining of the figure suggests these Homo sapiens genes: PTPN5, TGFB2, TGFB3, TGFB1

Caption: Mechanism of apoptosis induction in oncogenically transformed cells through signalling by surrounding cells (intercellular induction of apoptosis; reviewed in ref. ). Panel A: Three steps in the mechanism of intercellular induction of apoptosis and their representation in the model. In step 1, transformed cells trigger, through TGF-β signalling, the release of POD and NO· in neighbour cells, which thus become effector cells with respect to intercellular induction of apoptosis; also transformed cells themselves may serve as effector cells and release these species (dashed arrows). In step 2, a cascade of biochemical reactions occur between superoxide (O2 − ·) produced by transformed cells and POD and NO· released by effector cells, leading to production of ·OH in the vicinity of transformed cells. The two major pathways of the biochemical signalling cascade are depicted in detail in panel B; this work is focused on the HOCl pathway, highlighted in boldface. Finally, in step 3, the attacks of ·OH damage cellular membrane, which initiates an intracellular signalling pathway leading to apoptosis. In the model described in this paper, per-cell release rates of signalling species are considered in step 1, a set of reaction–diffusion equations is used to model step 2, and step 3 is represented by a non-linear kinetic model in which induction of apoptosis competes with cell proliferation.
Paper: Mechanistic modelling suggests that the size of preneoplastic lesions is limited by intercellular induction of apoptosis in oncogenically transformed cells. Pavel Kundrát, et al. Carcinogenesis. 2012 Feb;33(2):253-259. PMC4043178, F1
Pathway figure: Mechanism of apoptosis induction in oncogenically transformed cells through signalling by surrounding cells (intercellular induction of apoptosis; reviewed in ref
